Caption: Bradykinin and kallidin, generated by the action of plasma or tissue kallikrein on precursor high-molecular-weight (HMW) or low-molecular-weight (LMW) kininogen, are ligands of the B2R. They are converted to corresponding agonists of the B1R by removal of the C-terminal Arg by membrane-bound carboxypeptidase M (CPM), which interacts with the B1R, or soluble plasma carboxypeptidase N (CPN). The B2R is constitutively expressed whereas B1R expression is induced by injury or inflammatory conditions. Both the B2R and B1R can couple through either Gαq/11 or Gαi/o to release downstream mediators such as intracellular Ca2+, NO and arachidonic acid, which leads to generation of prostaglandins and other metabolites such as epoxyeicosatrienoic acids (which can act as endothelial derived hyperpolarizing factor). On endothelial cells, activation of B2Rs results in Gαq/11 and Ca2+–calmodulin–dependent activation of eNOS as well as Akt activation and phosphorylation of Ser1177 (as well as other sites not shown), dephosphorylation of Thr495 and generation of NO. However, in endothelial cells under inflammatory conditions, B1R stimulation results in much higher and prolonged NO production via Gαi, Gβγ and Src-dependent activation of the ERK/MAP kinase pathway leading to activation of iNOS via phosphorylation at Ser745. See text for further details.
Paper: Differential regulation of inducible and endothelial nitric oxide synthase by kinin B1 and B2 receptors. F. Kuhr, et al. Neuropeptides. ;44(2):145-154. PMC2830320, F1
Pathway figure: Differential regulation of inducible and endothelial nitric oxide synthase by kinin B1 and B2 receptors
